(13Z,16Z,19Z,22Z)-Octacosatetraenoic acid
KEGG compound C21962
Also called: 13Z,16Z,19Z,22Z-Octacosatetraenoic acid; (13Z,16Z,19Z,22Z)-Octacosa-13,16,19,22-tetraenoic acid

## Properties
- Formula: C28H48O2
- Exact mass: 416.3654
- Mol weight: 416.68

## Classification
- Lipids > FA  Fatty acyls > FA01 Fatty Acids and Conjugates > FA0103 Unsaturated fatty acids > Polyunsaturated fatty acids

## Cross-references
- PubChem: 376218995
- LIPIDMAPS: LMFA01030825
